Relations of Homo sapiens CIBAR1 in Comparative Toxicogenomics Database, through Pathway Commons

CIBAR1 is affected by 4,4'-sulfonyldiphenol [PMID 31601247]; Arsenic [PMID 25304211]; FR900359 [PMID 37730182]; all-trans-retinoic acid [PMID 33167477]; aristolochic acid A [PMID 33212167]; benzo[a]pyrene [PMID 27901495]; copper(II) sulfate [PMID 19549813]; dicrotophos [PMID 28302478]; diethylstilbestrol [PMID 36621641]; gallic acid [PMID 34408198]; ketoconazole [PMID 36621641]; kojic acid [PMID 16595896]; mercury dichloride [PMID 27188386]; methylparaben [PMID 31745603]; silicon dioxide [PMID 25895662]; sunitinib [PMID 31533062]; thimerosal [PMID 27188386]; valproic acid [PMID 29154799]; vorinostat [PMID 27188386].